Apoa4, apolipoprotein A-IV (Mus musculus)

Lipid-related gene in the LIPID MAPS Proteome Database (LMP001420). Gene ID 11808. UniProt P06728.

Synonyms: Apoa-4
Alternate names: apolipoprotein A-IV; apo-AIV; apoA-IV; apolipoprotein A4
Map Location: 9 A5.2 9 25.36 cM
Function: May have a role in chylomicrons and VLDL secretion and catabolism. Required for efficient activation of lipoprotein lipase by ApoC-II; potent activator of LCAT. Apoa-IV is a major component of HDL and chylomicrons.
Similarity: Belongs to the apolipoprotein A1/A4/E family. {ECO:0000305}.
Subcellular Location: Secreted.
Subunit: Homodimer. {ECO:0000250 UniProtKB:P06727}.
Tissue Specificity: Secreted in plasma.
KEGG pathways: Fat digestion and absorption; Vitamin digestion and absorption
Reactome pathways: Chylomicron-mediated lipid transport
GO function: antioxidant activity (IEA); cholesterol transporter activity (IEA); copper ion binding (IEA); phosphatidylcholine binding (IEA); phosphatidylcholine-sterol O-acyltransferase activator activity (IEA)
GO process: cholesterol efflux (IEA); cholesterol homeostasis (IEA); cholesterol metabolic process (IEA); hydrogen peroxide catabolic process (IEA); innate immune response in mucosa (IMP); leukocyte cell-cell adhesion (IEA); lipoprotein metabolic process (IEA); multicellular organismal lipid catabolic process (IEA); negative regulation of plasma lipoprotein particle oxidation (IEA); phosphatidylcholine metabolic process (IEA); phospholipid efflux (IEA); positive regulation of cholesterol esterification (IEA); positive regulation of fatty acid biosynthetic process (IEA); positive regulation of lipoprotein lipase activity (IEA); positive regulation of triglyceride catabolic process (IEA); protein-lipid complex assembly (IEA); regulation of intestinal cholesterol absorption (IMP); removal of superoxide radicals (IEA); response to lipid hydroperoxide (IEA); response to stilbenoid (IEP); reverse cholesterol transport (IEA); very-low-density lipoprotein particle remodeling (IEA)
GO component: blood microparticle (IEA); cell surface (IEA); chylomicron (IEA); cytosol (TAS); extracellular region (TAS); extracellular space (IDA); extracellular vesicular exosome (IEA); high-density lipoprotein particle (IEA); very-low-density lipoprotein particle (IEA)
Domains: Apolipoprotein A/E